A biochemical reaction

[Equation]
Propanal + Pyruvate <=> 4-Hydroxy-2-oxohexanoic acid

[Compounds]
- Pyruvate (C00022, C3H4O3)
- Propanal (C00479, C3H6O)
- 4-Hydroxy-2-oxohexanoic acid (C06762, C6H10O4)

[Substrate-product pairs]
- Pyruvate / 4-Hydroxy-2-oxohexanoic acid (RC00307)
- Propanal / 4-Hydroxy-2-oxohexanoic acid (RC00572)

[Pathways]
- Xylene degradation (map00622)
- Steroid degradation (map00984)
- Metabolic pathways (map01100)
- Microbial metabolism in diverse environments (map01120)
- Degradation of aromatic compounds (map01220)

[Modules]
- Catechol meta-cleavage, catechol => acetyl-CoA / 4-methylcatechol => propanoyl-CoA (M00569)

Name of this reaction: 4-hydroxy-2-oxohexanoate pyruvate-lyase (propanal-forming)
KEGG reaction R05298

[Enzymes]
- 4-hydroxy-2-oxohexanoate aldolase (EC 4.1.3.43)

[Orthologs]
- 4-hydroxy-2-oxovalerate/4-hydroxy-2-oxohexanoate aldolase (bphI, xylK, K18365)

[Cross-references]
- RHEA: 36006
